sma-13 (WB:WBGene00004865)
GO-CAM causal activity model. Organism: Caenorhabditis elegans.

Annotated activities:
- WBGene00004865 acts causally upstream of or within transforming growth factor beta receptor signaling pathway [genetic interaction: PMID 12717735]
- WBGene00004865 acts causally upstream of or within multicellular organism growth [mutant phenotype: PMID 12717735]